cyhalothrin
Aphis glycines, Comparative Toxicogenomics Database, MeSH C037304

Interactions in context:
- CYP6A14 results in decreased susceptibility to cyhalothrin (PMID 25752434)
- CYP6A2 results in decreased susceptibility to cyhalothrin (PMID 25752434)
- EST2 results in decreased susceptibility to cyhalothrin (PMID 25752434)
- UQCR10 results in decreased susceptibility to cyhalothrin (PMID 25752434)
